Pathway figure: Simplified schematic representing the effect of monoclonal FLCs on function of proximal tubular epithelial cells
Paper: Pivotal Role of Apoptosis Signal-Regulating Kinase 1 in Monoclonal Free Light Chain–Mediated Apoptosis. Wei-Zhong Ying, et al. Am J Pathol. 2012 Jan;180(1):41-47. PMC3338338, F6

Caption: Simplified schematic representing the effect of monoclonal FLCs on function of proximal tubular epithelial cells. Endocytosis of monoclonal FLCs generated intracellular oxidative stress, which activated ASK1. ASK1 activates the intrinsic apoptotic pathway and thereby promoted apoptosis. In addition, monoclonal FLCs activated c-Src, which promoted a proinflammatory environment through activation of the canonical and atypical NF-κB pathways, but also promoted a prosurvival signal through activation of Akt and down-regulation of ASK1 activity through phosphorylation of ASK1 at S83. Thus, activation of c-Src may serve as a defense against cell death but promotes an inflammatory response. In addition to the interrelatedness of these pathways depicted in the schematic, NF-κB generates proinflammatory signals and can also induce additional antiapoptotic and proapoptotic pathways that affect cell function and survival. Finally, ASK1 not only activates the intrinsic apoptotic pathway but may also directly participate in an inflammatory response.
